chrA regulon
Corynebacterium glutamicum ATCC 13032, Abasy Atlas

Regulator gene: cg2200

Activated targets (2):
- hrtB (cg2202), ABC-type transport system, involved in lipoprotein release, permease component: strong evidence
- hrtA (cg2204), ABC-type transport system, involved in lipoprotein release, ATPase component: strong evidence

Repressed targets (1):
- hrrA (cg3247), two component response regulator: strong evidence
